Operon: rihB
Species: Escherichia coli K-12 MG1655
Database: RegulonDB 14.5
Location: 2254245-2255186, reverse strand
Promoter sequences: the transcription start is the capital letter

Genes in order:
1. rihB (b2162): pyrimidine-specific ribonucleoside hydrolase RihB

Transcription units:
- rihB, from promoter rihBp (sigma70), start -66 from rihB, sequence gtttatccgctatgagatttctcatatttagcatacgtacgctgttgttaagattcaatcAtcggcccggtcgaattttct. Weak evidence.
